Relations of Homo sapiens TAF10 in Comparative Toxicogenomics Database, through Pathway Commons
Gene-to-gene relations here were derived automatically, often by joining two papers through a shared chemical. They need not mean that one gene acts on the other.

TAF10 has its state changed by OGA.
TAF10 is affected by CGP 52608 [PMID 28238834]; FR900359 [PMID 37730182]; Selenium [PMID 19244175]; all-trans-retinoic acid [PMID 15498508, 23724009, 33167477]; aristolochic acid A [PMID 33212167]; atrazine [PMID 22378314]; benzo[a]pyrene [PMID 20106945, 21632981]; bisphenol A [PMID 31601247]; cobalt dichloride [PMID 19320972, 24386269]; enzyme inhibitor [PMID 23301498]; fulvestrant [PMID 31601247]; pinostrobin [PMID 37777166]; tamibarotene [PMID 15498508].
TAF10 is in a complex with RORA.